Possible Homo sapiens genes, matched automatically to the figure's text: FYN, SYNM, MTOR, PRKAA1, PRKAA2, PRKAB1, PRKAB2, PRKAG1, PRKAG2, PRKAG3

Caption: Metabolic pathways that distinguish alloreactive and syngeneic T cells. T cells isolated from allogeneic recipients have a unique metabolic profile including a greater increase in both glycolysis and oxidative phosphorylation (OXPHOS) (, , ). While various carbon sources contribute to this increased oxidative metabolism, including glucose (, ) and fatty acids (), the relative contribution of each substrate remains to be determined. Glutaminolysis and the PPP are also preferentially upregulated in alloreactive T cells, as is activation of the AMPK and mTOR pathways (, , ). Because T cell metabolism is a dynamic process, this figure represents known or suspected metabolic activity in donor T cells on day 7 post-transplant. The relative contribution of each pathway is likely to change over time as discussed in the text.
Paper: Metabolic Pathways in Alloreactive T Cells. Rebecca A. Brown, et al. Front Immunol. 2020;11:1517. PMC7393946, F2
Pathway figure: Metabolic pathways that distinguish alloreactive and syngeneic T cells
